One subsystem of Kulyashov2020 - Genome-Scale Metabolic Model for Geobacillus icigianus (BioModels BIOMD0000001091), a genome-scale metabolic model of Geobacillus icigianus: 2 reactions and 16 genes.
The model assigns no subsystems; reactions are grouped by the KEGG pathway of their KEGG reaction, so a group may be only a fragment of its pathway.

1. rxn03440, EC 4.2.1.148
   L-erythro-3-Methylmalyl-CoA <=> H2O + Mesaconyl-CoA  (cytosol)
   Genes: EP10_18135 and KFX34218.1 and KFX33335.1 and EP10_06060 and EP10_09775 and KFX31668.1 and EP10_12550 and KFX33662.1 and KFX34694.1 and KFX32533.1 and EP10_14565 and KFX31000.1 and EP10_12545 and KFX32534.1

2. (2R,3S)-3-methylmalate:NAD+ oxidoreductase, EC 1.1.1.85
   2-Oxobutyrate + CO2 + NADH <=> NAD + D-erythro-3-Methylmalate  (cytosol)
   Genes: KFX33299.1 and EP10_09580

Subsystem: C5-Branched dibasic acid metabolism